neuromedin B receptor
KEGG ortholog K04168
Symbol: NMBR

## Pathways
  Neuroactive ligand-receptor interaction (map04080)

## Functional classification
  KEGG Orthology (KO) > Brite Hierarchies > Protein families: signaling and cellular processes > G protein-coupled receptors
  G protein-coupled receptors > Rhodopsin family > Peptide > Bombesin

## Genes in model organisms
  Homo sapiens (human): NMBR
  Mus musculus (house mouse): Nmbr
  Rattus norvegicus (rat): Nmbr
  Danio rerio (zebrafish): nmbr

## Cross-references
  GO: 0004946

## References
  Corjay MH et al. Two distinct bombesin receptor subtypes are expressed and functional in human lung carcinoma cells. J Biol Chem 266:18771-9 (1991) PMID:1655761
